Reaction: 5 Glycyl-tRNA(Gly) + Undecaprenyl-diphospho-N-acetylmuramoyl-(N-acetylglucosamine)-L-alanyl-D-glutaminyl-meso-2,6-diaminopimeloyl-D-alanyl-D-alanine <-> 5 tRNA(Gly) + Undecaprenyl-diphospho-N-acetylmuramoyl-(N-acetylglucosamine)-L-alanyl-D-glutaminyl-meso-2,6-diaminopimeloyl-(glycyl)5-D-alanyl-D-alanine (SABIO-RK)